Organism: Homo sapiens
Source: CORUM
Cell line: human osteoblasts
Purification: coimmunoprecipitation
Reference: PMID 15190072

Subunits (4):
- CBL (Cbl proto-oncogene): E3 ubiquitin-protein ligase CBL
- FGFR2 (fibroblast growth factor receptor 2): Fibroblast growth factor receptor 2
- LYN (LYN proto-oncogene, Src family tyrosine kinase): Tyrosine-protein kinase Lyn
- FYN (FYN proto-oncogene, Src family tyrosine kinase): Tyrosine-protein kinase Fyn

Complex: CBL-FGFR2-FYN-LYN complex
The results indicate that FGFR2 interacts with Lyn and Fyn and with c-Cbl, which can then mediate proteasome degradation of these three molecules in osteoblasts. The authors propose a mechanism by which constitutive FGFR2 activation in osteoblasts induces c-Cbl-dependent recruitment of FGFR2, Lyn, and Fyn, leading to their proteasome degradation, decreased kinase activity, and hence increased osteoblast differentiation.
Functions: osteoblast differentiation; ubiquitin-dependent protein catabolic process; fibroblast growth factor receptor signaling pathway; signaling; proteasome-mediated ubiquitin-dependent protein catabolic process
